Chlorides
Oreochromis niloticus, Comparative Toxicogenomics Database, MeSH D002712

Effects on cell and tissue processes:
- [Copper Sulfate affects chloride ion homeostasis] which results in decreased abundance of Chlorides, in Serum (PMID 21229307)
- [cypermethrin affects chloride ion homeostasis] which results in decreased abundance of Chlorides, in Serum (PMID 21229307)
- [lead nitrate affects chloride ion homeostasis] which results in decreased abundance of Chlorides, in Serum (PMID 21229307)
